# hsa-miR-192-5p

Organism: Homo sapiens
Source: DIANA-TarBase

Experimentally supported targets (45):
ABR, ALCAM, CERS6, CLIP2, CPNE4, DICER1, DIS3L, EGR1, EHBP1, FNDC3B, FOCAD, HIPK2, HIVEP1, IL6, KCNH1, LRRC1, LRRC8D, MYPN, NRIP1, NUDT3, OBSCN, PCDH1, PEX1, PHF10, PIP4P1,
PRKAR1A, PRNP, PTPN1, PTPRE, RAB21, RBM27, RSBN1, SPART, STK4, TAF6, TARBP2, TIFA, TRIM2, TYW3, UBA52, UCHL3, UTP25, ZBTB38, ZBTB41, ZNF160
